Candidate Homo sapiens genes, from OCR of the figure and alias matching: CXCR3, STAT1, CXCL9, CXCL10
Candidate Mus musculus genes, from OCR of the figure and alias matching: Cxcr3, Jak1, trm, Jak2, Stat1, Cxcl9, Cxcl10

Caption: Vitiligo immunometabolism promising targets. CD8+ T cells in vitiligo lesions can produce a variety of cytokines, including IFN-γ. Elevated levels of IFN-γ disrupt glucose metabolism and promote melanocyte apoptosis. IFN-γ binds with IFNgR, activates the JAK-STAT pathway, and leads to the secretion of CXCL9 and CXCL10 in the skin. JAK-STAT signaling pathway activation plays a vital role in various metabolic disorders and can be treated with JAK inhibitors (e.g. ruxolitinib) acting on JAK1 and JAK2. CXCL9 promotes massive recruitment of melanocyte-specific CD8+ T cells to the skin via the cognate receptor CXCR3, while CXCL10 promotes their localization within the epidermis and their effector functions, which increases inflammation through a positive feedback loop. Activation of CXCR3B by CXCL10 induces apoptosis of melanocytes. However, depleting antibodies acting on CXCR3 could reduce the number of C8+ T cells, thereby reversing the disease. In addition, flavonoids act by activating the Nrf2/ARE signaling pathway and inhibiting NFκB activation by reducing the extent of oxidative stress in melanocytes. Established vitiligo lesions are maintained by melanocyte-reactive TRM cells that maintain longevity in the skin via IL-15-dependent survival signals. TRM is linked to lipid metabolism due to their reliance on exogenous free fatty acid (FFA) uptake to maintain their residence in the skin. The use of antibodies against CD122, the β subunit of the IL-15 receptor, in a mouse model of vitiligo effectively inhibits TRM production. IL-15 and its receptor may be a target for vitiligo treatment. CXCR3, C-X-C motif chemokine receptor 3; CXCL9/10, C-X-C motif chemokine ligand 9/10; IFN-γ, inteferon-γ; IL-15, interleukin-15; IFNgR, inteferon-gamma receptor; TRM, resident memory T cells; TCR, T cell receptor; HLA, human leukocyte antigen; STAT1, signal transducer and activator of transcription protein 1; JAK, janus kinases.
Paper: Immunometabolism in the pathogenesis of vitiligo. Chen Lyu, et al. Front Immunol. 2022;13:1055958. PMC9684661, F2
Pathway figure: Immunometabolism in the pathogenesis of vitiligo
